Reaction: glycolate (MNXM222) [side 1] + Na(+) (MNXM27) [side 1] = glycolate (MNXM222) [side 2] + Na(+) (MNXM27) [side 2]
Mass and charge balanced. Transport between compartments.
Compounds:
- glycolate (MNXM222; chebi:29805), C2H3O3, charge -1, SMILES O=C([O-])CO
- Na(+) (MNXM27; chebi:29101), Na, charge 1, SMILES [Na+]

The same reaction in each source database:
- BiGG: Glycolate C2H3O3 [cytosol] + Sodium [cytosol] = Glycolate C2H3O3 [periplasm] + Sodium [periplasm]
- MetaCyc: glycolate [outside] + Na+ [outside] <=> glycolate [inside] + Na+ [inside]
- ModelSEED: Glycolate [outside] + Na+ [outside] = Glycolate [inside] + Na+ [inside]

Names: Glycolate transport via sodium symport (periplasm); glycolate:Na+ symport; glycolate transport via sodium symport (periplasm); GLYCLTt4pp; glycolate transport via sodium symport

Source identifiers: BiGG GLYCLTt4pp, MetaCyc RXN0-5111, ModelSEED rxn08652
MetaNetX MNXR145095
